EPHA3 (EPH receptor A3)
Signalling relations curated in SPIKE. Organism: Homo sapiens.

Member of: RTKs (family)
Interacts with: CRK (IP) [PMID 16713569]